Anthocyanidin-3,5-diglucoside (cpd12861) in ModelSEED biochemistry

formula C27H28O15R2, charge 0, mass 594.0; SMILES *c1cc(-c2[o+]c3cc([O-])cc(O[C@@H]4O[C@H](CO)[C@@H](O)[C@H](O)[C@H]4O)c3cc2O[C@@H]2O[C@H](CO)[C@@H](O)[C@H](O)[C@H]2O)cc(*)c1O

Synonyms: Anthocyanidin 3,5-di-O-beta-D-glucoside; CPD-7277; an anthocyanidin-3,5-diglucoside

KEGG C06361; MetaCyc CPD-7277

Formed in:
- UDP-glucose + Anthocyanidin 3-O-beta-D-glucoside <=> UDP + H+ + Anthocyanidin-3,5-diglucoside (rxn40111)
- UDP-glucose + Anthocyanidin-3-O-beta-D-glucosides <=> UDP + H+ + Anthocyanidin-3,5-diglucoside (rxn44283)
Consumed in:
- Anthocyanidin-3,5-diglucoside + Hydroxycinnamoyl-CoA <=> CoA + Anthocyanidin 3-glucoside-5-hydroxycinnamoylglucoside (rxn06868, EC 2.3.1.153)
- 4-Coumaroyl-CoA + Anthocyanidin-3,5-diglucoside <=> CoA + Anthocyanidin 3-glucoside-5-hydroxycinnamoylglucoside (rxn46103)